# Aldh8a1, aldehyde dehydrogenase 8 family, member A1 (Mus musculus)

Lipid-related gene in the LIPID MAPS Proteome Database (LMP000135). Gene ID 237320. UniProt Q8BH00.

Synonyms: Raldh4
Alternate names: aldehyde dehydrogenase family 8 member A1; retinal dehydrogenase 4; retinal dehydrogenase type 4
Map Location: 10 A3 10
EC Number: 1.2.1.-
Biophysicochemical Properties: Kinetic parameters: KM=2.3 uM for 9-cis-retinal {ECO:0000269 PubMed:12519776}; Vmax=3.4 nmol/min/mg enzyme {ECO:0000269 PubMed:12519776}; Note=Activity was measured with total soluble protein.;
Function: Converts 9-cis-retinal to 9-cis-retinoic acid. Has lower activity towards 13-cis-retinal. Has much lower activity towards all-trans-retinal. Has a preference for NAD, but shows considerable activity with NADP (in vitro) (By similarity). {ECO:0000250}.
Similarity: Belongs to the aldehyde dehydrogenase family. {ECO:0000305}.
Subcellular Location: Cytoplasm {ECO:0000269 PubMed:12519776}.
Tissue Specificity: Detected in hepatocytes and in proximal and distal convoluted tubules in kidney cortex (at protein level). Highly expressed in adult liver and in kidney cortex. First detected in embryonic liver after 15 days of development. {ECO:0000269 PubMed:12519776}.
GO function: retinal dehydrogenase activity (ISS)
GO process: 9-cis-retinoic acid biosynthetic process (IDA); retinal metabolic process (ISS); retinoic acid metabolic process (ISS)
GO component: cytoplasm (IEA); extracellular vesicular exosome (IEA); intracellular (ISS)
Domains: Aldehyde dehydrogenase N-terminal domain; Aldehyde dehydrogenase domain; Aldehyde dehydrogenase, C-terminal; Aldehyde dehydrogenase, cysteine active site; Aldehyde dehydrogenase, glutamic acid active site; Aldehyde/histidinol dehydrogenase